Singlet Oxygen
Homo sapiens, Comparative Toxicogenomics Database, MeSH D026082

Singlet Oxygen results in increased expression of mRNA:
- SIRT1, SIRT4 (PMID 22860104)

Singlet Oxygen affects the oxidation of protein:
- CAT (PMID 10628300)

Singlet Oxygen results in increased expression of protein:
- SIRT1 (PMID 22860104)

Effects on cell and tissue processes:
- [[4-(N-methyl-N-nitrosamino)-1-(3-pyridyl)-1-butanone metabolite co-treated with cupric chloride co-treated with NADP] results in increased positive regulation of reactive oxygen species biosynthetic process] which results in increased abundance of Singlet Oxygen, in Lung, Microsomes (PMID 32672941)
- [[N'-nitrosonornicotine metabolite co-treated with cupric chloride co-treated with NADP] results in increased positive regulation of reactive oxygen species biosynthetic process] which results in increased abundance of Singlet Oxygen, in Lung, Microsomes (PMID 32672941)
